Organism: Streptococcus thermophilus CNRZ1066
Source: RegPrecise 3
Regulator type: RNA regulatory element
Size: 1 genes in 1 operons
Method: comparative genomics reconstruction; positions are relative to the first gene's start codon

Regulated operons:
- thiT. Element: AGAGTCACAAGAGGA... at -197 (score 59.2). Genes: thiT (str1571): Substrate-specific component ThiT of thiamin ECF transporter.

Regulon: TPP regulon
Biological process: Thiamine biosynthesis
Effector: Thiamine pyrophosphate
Regulator family: RF00059
Regulog: TPP - Streptococcaceae
